IMP biosynthesis via de novo pathway in Campylobacter hominis (strain ATCC BAA-381 / DSM 21671 / CCUG 45161 / LMG 19568 / NCTC 13146 / CH001A)

Class: Purine metabolism

Sub-pathway: 5-amino-1-(5-phospho-D-ribosyl)imidazole from N(2)-formyl-N(1)-(5-phospho-D-ribosyl)glycinamide
Step 1 of 2: Phosphoribosylformylglycinamidine synthase subunit PurL, gene purL (CHAB381_0667), UniProt A7I157, EC 6.3.5.3
  N(2)-formyl-N(1)-(5-phospho-beta-D-ribosyl)glycinamide + L-glutamine + ATP + H2O = 2-formamido-N(1)-(5-O-phospho-beta-D-ribosyl)acetamidine + L-glutamate + ADP + phosphate + H(+) [RHEA:17129]
  Location: Cytoplasm
  Function: Part of the phosphoribosylformylglycinamidine synthase complex involved in the purines biosynthetic pathway. Catalyzes the ATP-dependent conversion of formylglycinamide ribonucleotide (FGAR) and glutamine to yield formylglycinamidine ribonucleotide (FGAM) and glutamate. The FGAM synthase complex is composed of three subunits. PurQ produces an ammonia molecule by converting glutamine to glutamate. PurL transfers the ammonia molecule to FGAR to form FGAM in an ATP-dependent manner. PurS interacts with PurQ and PurL and is thought to assist in the transfer of the ammonia molecule from PurQ to PurL.
  Evidence for the pathway: by sequence model

Sub-pathway: 5-amino-1-(5-phospho-D-ribosyl)imidazole-4-carboxamide from 5-amino-1-(5-phospho-D-ribosyl)imidazole-4-carboxylate
Step 1 of 2: Phosphoribosylaminoimidazole-succinocarboxamide synthase, gene purC (CHAB381_0847), UniProt A7I1M0, EC 6.3.2.6
  5-amino-1-(5-phospho-D-ribosyl)imidazole-4-carboxylate + L-aspartate + ATP = (2S)-2-[5-amino-1-(5-phospho-beta-D-ribosyl)imidazole-4-carboxamido]succinate + ADP + phosphate + 2 H(+) [RHEA:22628]
  Evidence for the pathway: by sequence model
